Organism: Homo sapiens
Source: UniProt family, family

Members (14):
GNG10, GNG11, GNG12, GNG13, GNG14, GNG2, GNG3, GNG4, GNG5, GNG5B, GNG7, GNG8, GNGT1, GNGT2

Category: G protein gamma